N-acyl-3-oxosphinganine (cpd39743) in ModelSEED biochemistry

formula C19H36NO3R, charge 0; SMILES *C(=O)N[C@@H](CO)C(=O)CCCCCCCCCCCCCCC

Synonyms: N-acyl-3-ketosphinganine; oxidized dihydroceramide

ChEBI 189535

Formed in:
- 3-Dehydrosphinganine + C26-CoA <=> CoA + H+ + N-acyl-3-oxosphinganine (rxn56903)
Consumed in:
- NADH + H+ + N-acyl-3-oxosphinganine <=> NAD + an N-acylsphinganine (rxn56940)